disco (disconnected)
Drosophila melanogaster, DroID transcription factor to gene interactions

Targets from modENCODE-24-JAN-11 (1551):
Hmbs Son Diap1 Fs(2)Ket dac CG4497 Caf1-180 CG1103 Mrm2 GMF whd EcR CG5611 CG2924 CG42381 Ctr9 Fur2 CG33229 Pfrx CenG1A tws vers Pfdn1 E(spl)m6-BFM pll
siz BEAF-32 Rsph4a NetA Skp2 slp2 unc-5 CG8677 ssp6 CG13220 tal-AA Nse4 thr CG2852 Taf3 Fur1 Kdm3 CG1161 mthl1 Ir60b mab-21 CG4324 CG8788 Doc1 Setx
Tango11 Prp19 CrebA CG12182 trr Gnptab neur Ten-m Ppt1 sm bru3 pnt Kap3 CG33228 cpa CG11178 nub CG44838 Tom20 mRpS31 AP-2sigma CG12935 CG3407 nero sina
indra CG5250 usp hh btn HP5 Mic26-27 Rad1 mRpL30 CG11334 por CG10803 Socs16D Hsp70Ba Exd2 p115 CG9776 Pop2 CG1840 dgt4 CG34150 CG31141 CG43759 Gbs-70E aPKC
CG9399 PRL-1 CycG olf413 twin Apc2 CG7536 CG15390 RyR Hsc70-5 Rbf CG4049 kn Nap1 blot CG10979 MAPk-Ak2 l(1)G0469 Glut4EF Jupiter CG15742 Chs2 SkpA CG2211 drk
Usp15-31 Rho1 CdGAPr E(spl)m4-BFM CG13531 CG13894 tal-2A ph-d clu Arms EMC1 Prosap tub CG3008 ox Uev1A CG34228 Lasp Larp4B CG3902 CG12896 trbd ckn CycT Apc
Bka CG7600 CG10214 RhoGEF2 apt E(spl)mgamma-HLH mRpL18 D1 Art4 CG2246 side-V Rm62 Lam Fkbp12 Arp10 Eb1 lncRNA:CR42862 Wsck MFS18 CG12016 imd rho-7 Zip48C gem CG31650
robo1 Cdc2rk Mid1 Fer1HCH wech CG3587 Dlc90F CG7601 CtsL1 CG10283 unc-119 wun2 RpL23 His3.3B CG12713 CG8507 ND-B14.5B rictor CG3847 Sara CG32590 wake CG15814 Mer RpL37A
CG7656 Hrs Pus1 CG14995 Ipk1 Su(Tpl) CG14478 FBgn0261593 Fer2LCH Cul1 Mnat9 alpha-PheRS PSMG1 Blos1 ArgRS-m mRpL55 CG13392 Taf9 fax Srp14 CG10011 bocks Mapmodulin Snx3 baf
VhaAC45 ctrip gdl Ama kibra CG6179 Gp150 hzg bbc CG3349 Rich Sfmbt Nup98-96 Cpsf6 CG4282 ast CG6685 GABPI Rad60 Vps2 Sec24AB MED22 Xrp1 MFS14 Invadolysin
lin-28 CG2614 PIG-C CG11882 CstF50 SLIRP2 CG1239 gammaSnap1 Atpalpha noi CG2145 pxb how CG16717 yuri CR14117 ND-15 sra Alr ttk Atac3 CG1737 tkv fz2 sau
CG7728 Diap2 ergic53 Cul3 Act42A RhoGAPp190 Hipk slmb insc Su(z)2 cold CG33932 CG9003 Adck5 disp eIF4A sei Lamtor1 CG5916 Arpc5 sol CG34164 CG7376 Hmr Noc3
UGP CG14194 ss so Mppe Bet5 EloB app CG5346 sba mbl E(spl)malpha-BFM Pdk1 Dref Ptp99A Gyc76C CG3500 trsn Xbp1 orion Gug Epg5 Vps26 lbl CG32264
dpp Srp9 Ced-12 Ctr1A jigr1 hid Hgsnat CkIIbeta FucT6 cnc Trxr1 melt Nt5a peng ec Bx nmdyn-D7 CG31550 oc SERCA CG3505 CG8892 Hrb87F Ssrp Taf7
trx z CG9171 Dso2 msl-2 CG8034 CG9630 rdx aurA CG13893 Pgm1 odd CG14036 CG8032 Keap1 CG42637 RabGGTb Atg6 MED11 CG4360 Pgam5 Tmem214 Ogg1 sti nudE
ste24a Miga CG5500 BORCS6 Mrtf CG34296 CG32576 CG33096 pit Tsp42Ea uzip stx CG6567 JMJD6 milt GlcAT-P CG9922 Tomosyn conv r CG8128 comm2 Ufd1 RpLP1 CG9915
l(3)neo38 mRpS10 l(1)G0020 cact alt LBR RpS16 shv Asx mtd Usp12-46 CG10802 Bruce bug chn CG32638 CG31344 Caper ERp44 MBD-like Efa6 CG34313 Pdrg1 CG8414 CG7627
Spn CG7943 pasi2 vg CG5273 EndoGI Rab8 Aduk MED8 Ac3 CG1440 Ddx1 CG32982 Sar1 goe Vps8 CG13185 Ube3a CG34348 pds5 CG7849 Rev1 CG11563 JhI-21 Ythdc1
Nmnat msi Nsf2 CG4970 Gen Ip6k COX7A CG10646 mRpL17 Hr39 CG7785 CG8531 ct Kap-alpha3 Rubicon FBgn0013984 shn CG1792 Ire1 moi RalGPS Lztr1 fs(1)h fl(2)d CG17078
PH4alphaEFB seq Piezo TfIIA-S Cks30A CG9004 Klp3A CG30159 CG2186 CG2931 CG9231 Kr-h2 SREBP SNRPG Dhod RIOK1 RpL24-like sni Bacc CG30183 CG15317 CG33169 bonsai Coq9 dome
tsh Vps39 CG6707 IntS6 rpk AspRS-m CG10939 Nop60B inv CG2310 lncRNA:CR32582 cnn Vha14-1 lilli CG3655 Dph1 CG42489 GCS2alpha Eaf6 Flo2 DUBAI CG5377 Scgbeta Rpn2 Ada3
yata CrebB CG17129 Past1 pzg Exo84 Rpp20 brun pita CG5262 CG13917 Nemp htk a6 PAN3 iPLA2-VIA CG17068 PolQ Topors CG3529 zld Sirt2 ex Dlish l(1)sc
CG13690 l(2)k14505 HmgZ Tnpo-SR DCP1 Mnn1 asRNA:CR42254 Tip60 Surf1 l(1)G0289 barc Srp72 dally CG13896 FBgn0261014 fj Nup37 lolal CG15258 Mi-2 CG8298 crb asl SNF4Agamma CG3552
Daao1 Vamp7 ND-MNLL Pgant9 Dora CG6923 SCAP SppL retn CG5715 eIF1 CG14712 peb caup S6KL Gale par-1 l(3)L1231 bin3 bsk pAbp CG15233 CG11857 shg CG7029
Tango8 CG4972 fidipidine CG30015 RpL7-like CG10366 tin MYPT-75D ave Traf4 CG32641 Orc4 Spt7 CG15536 Pc G9a tral boi nsl1 SmD3 Taz Spt20 mRpL43 B4 rho
mei-W68 Rbp1-like Ppcs HDAC6 RhoU CG30389 Su(dx) CG8388 CG6891 vimar cno ssh CG17002 Moe sofe Kap-alpha1 MED28 Ankle2 noc Gabat CG4281 Zw10 slv Dh44 CG31388
CG43693 CG13029 CG18659 CG34149 CG10492 kay inaE FBgn0005630 Fam92 CG11679 CG5445 Naxe larp TTLL12 emc Pof ND-B15 Rilpl CG4511 Rs1 tyf CG5569 lute dbo RpS20
beta-Spec CG10984 Tpr2 RpL8 ham Ras85D FBgn0033059 MagR mRpS17 Egfr CG18809 Mad1 Pcd Ciz1 Ptp61F COX6B Nepl8 sta CG9328 Arl2 Seipin CG12698 csul Hacl hbn
Clamp Not1 Rcd4 RanBPM PNKP ush l(2)05714 Dyrk2 opa lbe FBgn0033466 crp EMC10 Hus1-like AMPdeam CG11076 pyd Arpc2 cer corto sgl MED30 Sps1 ASPP lncRNA:CR30055
CG42615 FBgn0002607 spdi Liprin-alpha nAChRbeta3 ras CG42342 CG3165 CycB CG5793 Cpes Sur-8 bs Svip Fas3 AP-1-2beta babos vih CG1513 CG14442 gsb-n DPCoAC DCP2 Pnn Sox21b
Nuak gish CG14339 CG6689 CG3253 E(spl)mdelta-HLH Vps33B Doa pes CG8206 CG1910 Vha55 Klp98A bves g Trc8 Wee1 Kr OdsH CG30423 eEF2 CG7220 Dp1 PIG-L CG5986
Dpm2 glo CG31021 dbr N CG16985 CG7755 sqh Myo31DF RpL37-1 blw Polr1A nuf FBgn0250876 CG12849 ND-B17.2 FBgn0036546 BBS1 CycH CG9663 RpL10 jumu tal-3A CG8204 CG31729
ptc Cap-D2 Arp3 rogdi Rpn6 alph CG32276 CG4080 spi toc gpp gdl-ORF39 FBgn0015324 Men-b eIF3h Rheb RhoGAP54D wac MCPH1 CG42379 Crag Su(var)205 Faf2 CG12822 eIF4E1
smo crq rib CG12920 Obp28a Pect CG1902 eIF3k Rbp9 CG5953 Tim9a Dhx15 CG8312 SMSr CG9257 Prosalpha1 CG4294 Pus10 heca orb NiPp1 comm Slbp Rpn12 CG3281
Wnt4 RpL13A p53 Rala Tgs1 CG43658 Usp20-33 CG18549 CG6191 CG30344 msl-3 CG5292 Bin1 CG8173 rdgA Inx2 CG15012 CG2247 Ykt6 Gint3 Hmgs lama Hel25E mrj sws
esc Rpn10 Eip75B CG10375 kis CG11555 bun CG10927 Sirup tst Stt3A Dp Oatp30B CG6695 CG6610 CG6805 Tudor-SN CG7985 lz Fdx2 Dph4 tal-1A Sgt1 arm EloA
SMC1 drl Muted slp1 S pbl Acyp2 chrb cv SC35 CG3038 VhaM9.7-b CG1265 CG5281 Prosalpha1R CG31957 Deaf1 mask mahe CG2124 CG15480 fz dtn senju TfIIA-L
Vav pico ATPsynD CG11617 lin-52 ppk29 CG14104 fz4 rin Slh Cdk2 ben FBgn0034967 numb CG30096 Inx3 Pax ClpX CG42671 glec rudhira AlaRS-m Tim17b2 ZnT86D phol
fwe Surf6 mbc CG7655 mRpS6 CG3857 CG31457 mbm CG30122 mars Idi Rpn13 CBP rg SMC5 RtGEF CycA alc Lrrk RpL35 CG8389 Toll-6 CG33995 CG5114 bdwf
mRpL47 Plc21C HemK2 SKIP shot Rtnl1 RpS28a CG11999 CG18259 Cf2 CG17202 CG8929 FBgn0083984 CG12863 SdhA CG12659 mRpL23 Tmhs GlcAT-S CG5674 CG31743 ph-p CG6664 ND-B14 net
Iswi CG11050 Grp170 Fibp Sfxn2 icln pic sordd2 Rab7 Psi CG6565 CG30496 CG1142 Eip63E CG32579 CG14207 FBgn0035416 CG6171 sick RpL28 CG4553 CG12818 mRpS24 CG14434 Evi5
ssp3 Hmgcr Thor CG9154 CkIIalpha-i1 Mat1 cos Dys c(2)M Patj CG9062 CG6180 Ssdp CkIalpha vig Dll kni PolI c(3)G CG4041 CG15484 MESK2 Mybbp1A CG3776 CG7222
nAChRalpha7 pdm2 Start1 Cka l(2)k01209 Bub3 Sxl TTLL5 Ku80 FBgn0011571 Mkk4 ECSIT CG14186 CG9752 aus Tbc1d15-17 MRP Ppcdc en fdl Rip11 Pcif1 atl CG34126 LPCAT
CG15387 ATPsyngamma Polr2M CRIF Fili Sec61alpha fmt CG13085 Prx6a tou Sws1 RhoGAP92B TAF1C-like puml Rab30 ZnT41F pkaap CG12010 CSN6 FBgn0050007 Paip2 trn CG42554 osa mew
Tim10 RnrS Mcr FBgn0037010 Oda Chc H15 Sh3beta SF2 Tango2 CG5543 E(spl)m7-HLH CG42699 CG7806 sordd1 fry RpS2 CG7772 BuGZ RpL3 Hph Fpps CG42306 CG15107 hth
hob Nubp2 Phyhd1 Magi CG9330 smash Ptpmeg Rx NTPase CG32832 Med FBgn0001981 Fancm CG15771 elav Art3 CG13339 Trx2 CG7739 CG14710 Mondo dmt lncRNA:CR9162 CG3009 Drak
Pef Toll-7 ewg Epp mid psq RpL22 Chchd3 Hsc70-3 vig2 MME1 CG12991 CCT5 CG31717 FBgn0028665 CG14411 FBgn0086899 Dip-C Aef1 Pitslre mIF3 Itpr smg DNAlig1 CG1172
CG10479 gro kmr CG31522 CG9917 Kpc2 klar CG42353 Ebp eRF3 CG31855 CG30016 CG5439 FBgn0038639 Hs6st Fbxl4 Pglym78 CG17271 FBgn0032915 Agpat4 CG1637 CG13806 pnut Indy bif
CG15717 FBgn0262511 bcd Doc3 vap D2hgdh FBgn0003887 PIG-M cert Actn robo2 Ugt316A1 Mical CG7394 mthl8 ari-2 eIF3d1 Rpn9 sli Pex3 Dhdds Cpsf160 CG8441 Arf1 Ubqn
rgr Wnt5 Sema1b Trl CG7611 hdm Psa Drep2 CG2915 brk CG9286 Acbp1 Sema1a Srp54k hfp RpL32 Hsp110 CG8132 PGAP1 Atxn7 CG6574 fz3 Pp2C1 CG30338 CG31826
Ssb-c31a rumi Alh Dlip2 CG30373 lqf CG42553 Cip4 CG1677 FBgn0014002 HPS4 CG2818 PCNA Btk Obp99b La GramD1B Fsn CG3632 PIG-T RpL21 Tmem18 CIA30 I-2 CG16813
mthl5 Atg10 RpS14a CG32640 ogre Polr3H drongo Act5C Flo1 CG9641 E(spl)m8-HLH RpL34b sns psidin CG15602 Su(var)2-10 Tao CG2260 Asator CG12341 msk Mgat2 Amph MTA1-like MED18
phyl CG6340 CG4042 CG12974 CG18853 FBgn0265434 CG11791 Vml Pi3K68D His3.3A PCNA2 Orai Dgkepsilon AP-1mu frj Mob2 l(3)73Ah Lnpk CG11030 CG3808 Dus2 egh Cdk4 Spec2 RasGAP1
NC2alpha CG12128 Dab RpL36 gsb CG11839 Nhe2 Cdk9 pps CG7810 Sox14 Axn Fitm CG10581 Adss Rab10 CG9875 drm cmet LSm7 CG5087 CG3609 smid Lk6 Bdp1
CG9406 CG9068 Npc2b CG31510 raskol Awh CG6999 px SdhC disco wls l(3)76BDm rswl eIF3g1 caps Spg7 CG2129 Zip99C Rac2 Hdc CG43367 RpL10Ab BRWD3 Nadsyn CG3036
CG32767 ago CG6094 CG11151 Sin3A CG5056 PGRP-LE mus301 mRpL16 trbl CG3436 shf eIF3c jar CG7071 CG8839 CG9114 CG14270 asf1 sp3 COX5A Sting Fkbp39 Cypl Fkbp14
CG7914 Mtl CG1578 bur FBgn0030294 hts MICU3 CG31125 CG6961 vvl CG8176 CG7706 pad Cyfip Baldspot RpS27 Gmppa Rlb1 MFS16 CG10804 CG2059 Prp3 Vps4 Septin2 CG1789
CG42380 Tab2 RhoGEF3 Drat Pih1D1 CG9150 COX8 VhaSFD CG10151 RpL6 CG33170 Ipk2 gammaCOP mura lncRNA:CR34052 Tollo FBgn0022246 PolrMT LanB1 cav bon CG4293 Ccz1 hyx Khc-73
Ptpmeg2 Prp16 SoxN Hydr1 bwa MEP-1 Lint-O CG5276 l(3)05822 Stt3B CG31908 lili FBgn0259700 COX7AL lectin-22C CG5886 CG7326 Snapin fzr dre4 ps Bsg pum Hmt4-20 scyl
Non2 Cdc16 l(3)87Df Src64B Uqcc1 kuk fs(2)ltoPP43 chk stc CG45263 Atx2 nSMase CG14545 Cat Dronc Ulp1 CG30095 brat retm eIF1A FBgn0019886 Sbat Dcp-1 CG34316 Membrin
stet CG17816 CG18596 Snrk Patr-1 FBgn0004009 CG7724 CG2765 msl-1 CG12379 CG32147 Trmt6 Calr Gcna hry CG4502 fand Daxx CG10053 Scm Atg18b Pep Pisd CG16972 Caf1-55
Diedel AGO2 d4 CG14043 simj E2f1 Ptp4E Kr-h1 Dpm3 Spp Ypel Sox102F CG7255 ecd Nsun2 Ent2 RpL13 tna mod(mdg4) Tsp3A CG5515 Vinc CG44774 Atg17 sfl
ND-PDSW

Targets from modENCODE-24-JAN-11,REDfly-18-JAN-11 (1):
rpr
